Category: Industrial Dermatosis
Organism: Homo sapiens
Source: DisGeNet, disease

Members (4):
- ALDH2, HLA-DMA, NAT1, NAT2